tradd (ZFIN:ZDB-GENE-000511-5)
GO-CAM causal activity model. Organism: Danio rerio.

Annotated activities:
- tradd acts causally upstream of or within positive regulation of apoptotic process [direct assay: PMID 16888647]